# ZNF148
Organism: Homo sapiens
Identifier: Q9UQR1
Protein name: Zinc finger protein 148

Regulation collected from pathway and interaction resources:
- ATM (Serine-protein kinase ATM) activates ZNF148 [PhosphoSite, REACH, RLIMS-P, SIGNOR, Sparser, iPTMnet; PMID 17560543, 30142986]
- TP53 (Cellular tumor antigen p53) inhibits ZNF148 [HPRD, SPIKE, Wang; PMID 11416144, 16713569]
- AR (Androgen receptor) regulates transcription of ZNF148 [HTRIdb; PMID 20610535]
- ID1 (DNA-binding protein inhibitor ID-1) represses transcription of ZNF148 [TRRUST; PMID 21606196]
- hsa-miR-203a-3p targets the mRNA of ZNF148 [miRTarBase; PMID 22354972]
- Phosphorylation at Ser202 by ATM [PhosphoSite, REACH, RLIMS-P, SIGNOR, Sparser; PMID 17560543, 30142986]
- Binding partners, no direction known: CAVIN1 [HPRD, Lit-BM-17; PMID 10727401]; EP300 [BioGRID, HPRD; PMID 21828133, 10899165]

Intercellular roles and location: intracellular